Reaction: (E)-caffeoyl-CoA (MNXM1369521) + serotonin (MNXM357) = caffeoylserotonin (MNXM16494) + H(+) (MNXM1) + CoA (MNXM727276)
Mass and charge balanced.

The same reaction in each source database:
- MetaCyc: (E)-caffeoyl-CoA + serotonin => caffeoylserotonin + coenzyme A + H+
- ModelSEED: Caffeoyl-CoA + Serotonin = CoA + H+ + caffeic acid serotonin amide

Names: RXN-8709.c
EC numbers: 2.3.1.M35
Source identifiers: MetaCyc RXN-8709, ModelSEED rxn25094
MetaNetX MNXR122437
